Organism: Arabidopsis thaliana
Assembly: Heterotetramer

Components:
jasmonates (CHEBI:24937), 1 copy
zinc(2+) (CHEBI:29105), 3 copies
COI1 (Coronatine-insensitive protein 1, UniProt O04197), 1 copy
ASK12 (SKP1-like protein 12, UniProt O65674), 1 copy
RBX1A (RING-box protein 1a, UniProt Q940X7), 1 copy
CUL2 (Cullin-2, UniProt Q9SRZ0), 1 copy

EC: 2.3.2.27
Evidence: biological system reconstruction evidence based on inference from background scientific knowledge used in manual assertion (ECO:0005547)
References: PMID 21554755, PMID 20927106

Complex: SCF(COI1) ubiquitin ligase complex, variant CUL2-RBX1A-ASK12
Complex Portal accession: CPX-1482
Also called: Cullin-RING ubiquitin Ligase 1 complex; Cullin-Really Interesting New Gene E3 Ligase 1; Cullin-RING E3 ubiquitin ligase 1; SCF-COI1 ubiquitin-ligase complex; CRL1 complex; Cullin-RING Ligase 1 complex

SCF(COI1) is a member of the SCF (Skp1-Cullin-F-box) E3 ubiquitin ligase family, which catalyse the last step of ubiquitination cascade, promoting transfer of ubiquitin from an E2 enzyme to form a covalent bond with a substrate lysine. It perceives jasmonate signal and degrades Jasmonate ZIM Domain (JAZ) proteins, which repress the transcription factor MYC2 (Q39204) that binds to cis-acting elements of jasmonate response genes.

Properties: CUL2 is rigid and elongated and functions as a scaffold in the complex. ASK12 binds to the N-terminal Cullin repeat region 1 of CUL2 (CR1) and acts as an adapter recruiting the F-box protein COI1 which binds jasmonate and the substrate JAZ proteins. RBX1A binds to the C-terminal cullin-homology domain of CUL2 (CH) and recruits the E2 enzyme. N-terminal tri-helical F-box motif of COI1 binds to ASK12 via its C-terminal horseshoe-shaped solenoid domain formed by 18 tandem leucine-rich repeats (LRR). The top surface of the COI1 LRR domain has three long intra-repeat loops (loop-2, loop-12 and loop-14) that are involved in hormone and polypeptide substrate binding. The short Glu200-Val220 sequence of JAZ family protein TIFY10A (Q9LMA8) functions as the JAZ1 degron. Inositol pentakisphosphate functions as a cofactor of COI1 and potentiates jasmonate perception by the complex.

Gene Ontology: jasmonic acid mediated signaling pathway (GO:0009867); response to jasmonic acid (GO:0009753); SCF ubiquitin ligase complex (GO:0019005)